Integrated Schematic of Frataxin’s Multi-Faceted Role in Mitochondrial Bioprocesses and its Implications in Friedreich's Ataxia
Exploring mitochondrial biomarkers for Friedreich's ataxia: a multifaceted approach. Lucie Stovickova, et al. J Neurol. 2024 Mar 23;271(6). PMC11136723, F1

Integrated Schematic of Frataxin’s Multi-Faceted Role in Mitochondrial Bioprocesses and its Implications in Friedreich's Ataxia. The information depicted in this figure is adapted and synthesized from publications presented by Tsai et al. 2010 and Mailloux et al. 2013 and 2015. Figure offers a comprehensive schematic that illustrates the pivotal role of frataxin in Iron–Sulfur (Fe–S) cluster synthesis and its subsequent interactions with the TCA cycle, ETC, and OXPHOS within the mitochondrial matrix. This understanding holds particular significance for disorders like FA, where compromised Fe–S cluster synthesis plays a detrimental role. Deficiencies in frataxin and Fe–S clusters can severely hamper the mitochondrial bioprocesses, including efficient electron transfer and ATP production, emphasizing the need to understand these relationships in both normal and pathological conditions. Left Section (Green): Frataxin’s Role in Fe–S Cluster Biosynthesis [16]. The left portion of the figure highlights the mechanics of Fe–S cluster biosynthesis facilitated by frataxin. It interacts with a multi-protein complex comprised of Nfs1, Isd11, and Isu2, activating the Fe–S cluster biosynthetic pathway from its “off” state to “on state”. Upper Section (Red): Electron Transport Chain (ETC) and OXPHOS [9, 21]. The upper section of the figure elucidates how NADH and succinate, byproducts of the TCA cycle, are oxidized by NQR and SQR, both of which rely on Fe–S clusters for effective electron transfer. NQR needs 7–8 Fe–S clusters for the systematic transfer of electrons from NADH to Q10, converting it into ubiquinol (QH2). SQR uses 3 Fe–S clusters to convert succinate and facilitate the transfer of electrons to Q10 (this process links ETC with TCA cycle). These processes are intrinsically linked with proton pumping, setting up a proton motive force that Complex V (ATP Synthase) uses to synthesize ATP, a process known as "coupled" respiration or OXPHOS. Lower Section (Purple): TCA Cycle Integration [8]. The lower part of the figure depicts the initiation of the TCA cycle by citrate synthase (CS). CS catalyzes the formation of citrate from acetyl-CoA and oxaloacetate, which is critical for generating NADH, which then feeds into the OXPHOS pathway, creating an integration of nutrient metabolism (fatty acids, amino acids, and glucose) with cellular energy production (ADP to ATP). By providing an integrated view, Fig. 1 serves as a foundational reference for understanding the complex interrelationships among these vital mitochondrial processes analyzed in this study, and how their disruption can interfere with surrounding processes. a and a1—two heme groups, Acn Aconitase, ADP Adenosin Diphosphate, Ala Alanine (assuming this is the amino acid), ATP Adenosine Triphosphate, b560 Cytochrome b560, bH Cytochrome b High potential, bL Cytochrome b Low potential, C Cytochrome c, CS Citrate Synthase, Cu Copper, Cys Cysteine, e− Electron, F0 and F1 Subunits of ATP Synthase, FAD Flavin Adenine Dinucleotide, Fe–S Iron–Sulfur Cluster, Fe3+ Ferric Ion, FMN Flavin Mononucleotide, Fum Fumarase, Fxn Frataxin, GTP Guanosine 5’-Triphosphate, H+ Proton, Idh Isocitrate Dehydrogenase, I (Complex I) NADH:Ubiquinone Oxidoreductase (NQR), II (Complex II) Succinate:Quinone Oxidoreductase (SQR), III (Complex III) Ubiquinol:Cytochrome c Oxidoreductase, IV (Complex IV) Cytochrome c Oxidase (COX) with subunits I (on the right) and II (on the left), Isd11 Nfs1 interacting protein, Isu2 Scaffold Protein for Iron–Sulfur (Fe–S) Cluster Biogenesis, Mdh Malate Dehydrogenase, Nfs1 Cysteine Desulfurase, Odh 2-Oxoglutarate Dehydrogenase, Pdh Pyruvate Dehydrogenase, PC Pyruvate Carboxylase, Pi Inorganic phosphate, PLP pyridoxal 5′ phosphate, Q Quinone (Q10), QH2 Reduced Quinone, ROS Reactive Oxygen Species, SCS Succinyl-CoA Synthase, SD Nfs1 and Isd11 Protein Complex, SDU Nfs1, Isd11, and Isu2 Protein Complex, SDUF Nfs1, Isd11, Isu2, and Frataxin Protein Complex, UCP Uncoupling Protein, V (Complex V) ATP Synthase

Possible Homo sapiens genes, matched automatically to the figure's text: ATP8A2, MTG1, IDH1, IDH2, PC, NF2, ACIN1
